Organism: Homo sapiens
Source: CollecTRI2
Regulator class: candidate transcription cofactor
Content: signed links from curated resources and from text mining of abstracts (ExTRI2); counts in brackets are statements of an increase or a decrease

Activated targets (4):
- DDX3X (DEAD-box helicase 3 X-linked): ExTRI2; PMID 30416857
- DDX56 (DEAD-box helicase 56): ExTRI2; PMID 30416857
- GALNT8 (polypeptide N-acetylgalactosaminyltransferase 8): ExTRI2; PMID 29741668
- BCL2L1 (BCL2 like 1): ExTRI2; PMID 16581793

Repressed targets (3):
- CDK9 (cyclin dependent kinase 9): ExTRI2; PMID 21127351
- DBH (dopamine beta-hydroxylase): ExTRI2; PMID 9648849
- TP53 (tumor protein p53): ExTRI2; PMID 23357533

Regulator: TCEA1 (transcription elongation factor A1)
